Organisms with evidence: Arabidopsis thaliana
Source: PlantCyc 17.0

Reaction steps:
1. cyanate + hydrogen carbonate + H+ => carbamate + CO2 (EC 4.2.1.104)
   enzyme: cyanase [Arabidopsis thaliana], gene not recorded; located in cytosol; evidence: PMID 21494323. Note: CYN is a cyanase capable of catalyzing the bicarbonate-dependent breakdown of cyanate based on in vitro assays using recombinant His-tagged protein. In addition, cyn-7 mutant Arabidopsis plants that fail to produce CYN transcripts are more sensitive to KCNO, indicating that CYN likely plays a role in detoxifying cyanate in planta, too. Like other cyanases studied in E. coli and rice, CYN shares the catalytic residues Arg, Glu and Ser. In addition the proteins from all three species appear to form a homodecameric complex. The mass of the His-tagged CYN monomer is 21.9 kDa whereas the homodecameric enzyme complex recovered through a gel filtration assay has an apparent mass of 210.74 kDa. Mutations that disrupt the formation of this decameric complex but allow the formation of smaller complexes (e.g. trimers) reduce the activity of CYN in vitro. CYN transcripts are detected in flowers, seedlings, roots, and stems, with a ~3-fold higher floral expression level. Treatment with NaCl, but not cyanate for 7-days causes an increase in CYN transcript levels. However, both treatments cause a decrease in transcript levels during the first 12 hours of treatment. CYN may contribute to the detoxification of exogenous cyanate present in the soil or endogenous cyanate produced by plants, for example through cyanide-releasing processes such as ethylene biosynthesis I (plants).
   follows step 3
2. carbamate + 2 H+ => CO2 + ammonium (EC 4.2.1.104; spontaneous)
3. CO2 + H2O <=> hydrogen carbonate + H+ (EC 4.2.1.1)
   enzyme: carbonic anhydrase [Chlamydomonas reinhardtii], encoded by Cre12.g485050; evidence: PMID 17557885. Note: carbonic anhydrase 6, beta type, choroplast stroma localization: chloroplast stroma MapMan: 8.3 TCA / org. transformation.carbonic anhydrases  CATALYTIC ACTIVITY: H(2)CO(3) = CO(2) + H(2)O. SIMILARITY: Belongs to the beta-class carbonic anhydrase family.
   enzyme: carbonate dehydratase [Zea mays], encoded by Zm00001d044096, cah1 (Zm00001d044099)

Genes (3): Cre12.g485050, Zm00001d044096, cah1

The pathway described above is: cyanate degradation

Identifier: CYANCAT-PWY
Pathway class: Nitrogen Compound Metabolism; Detoxification
References: PMID 21494323, 12232176, 8673298, 12147257, 17407539, 15604675, 16407270, 1463847, 8029363, 7520589, 15821992

Summary:
General background: The catabolic activities involved in the degradation of cyanate in plants correspond to the outlined pathway in microorganisms [PMID 12232176]. The first enzyme, catalyzing the hydratation of cyanate to form the intermediate carbamate and final products ammonia and carbon dioxide (former EC 4.3.99.1 has been changed to the present EC 4.2.1.104) has not yet been identified in Arabidopsis. The second step catalyzed by carbonic anhydrase (syn. carbonate dehydratase - EC 4.2.1.1) comprises the reversible hydration of CO2 to bicarbonate, a reaction underlying many diverse physiological processes [PMID 8673298]. About the pathway: Carbonic anhydrases (CA's) in plants are divided into three groups, α-CA, β-CA and γ-CA. Carbon anhydrases are zinc metalloenzymes representing one of the most abundant soluble proteins in leaves of higher plants. Although identified in the three domains of life: archaea, bacteria and plants, underlining their vital metabolic importance, none of the carbonic anhydrases have been characterized in plants on a biochemical basis. However, their various functions exceeding the mere detoxification of cyanate has been the late focus in research elucidating the catalytic function [PMID 12147257] and role of CA's in plant metabolism. To date eight α-CAs, six β-CAs [PMID 17407539] and three γ-CAs (plus two γ-CA like proteins) [PMID 15604675] [PMID 16407270] have been identified in Arabidopsis thaliana. The familie of β-CA, restricted to plants and other eucaryotes [PMID 8673298] has been found to be involved in maintaining the supply of CO2 for Rubisco in the chloroplast [PMID 1463847] [PMID 8029363] or as a cytosolic enzyme catalyzing bicarbonate synthesis to feed the PEP carboxylase [PMID 7520589]. Β-carbonic anhydrases are targeted toward chloroplast (βCA1, βCA5), cytosol (β-CA2, β-CA3), plasma membrane (β-CA4) and mitochondria (β-CA6). This targeting and specific induced expression of those genes indicates that β-CA's play particular roles in the various compartments, tissues and organs of plants [PMID 17407539]. The γ-CA's, including the γ-CA like proteins have been demonstrated to be part of the complex of mitochondrial complex I [PMID 15821992] forming one out of three subcomplexes, i.e. the spherical extra matrix domain [PMID 16407270].
